# N2-Acetyl-L-aminoadipyl-delta-phosphate
KEGG compound C12987

[Properties]
  Formula: C8H14NO8P
  Exact mass: 283.0457
  Mol weight: 283.1724

[Cross-references]
  PubChem: 583376
  ChEBI: 31887
  3DMET: B04562
  NIKKAJI: J2.783.883I
